ModelSEED biochemistry: compounds

19-O-acetylhorhammericine (cpd38526): formula C23H27N2O5, charge 1; SMILES COC(=O)C1=C2Nc3ccccc3[C@@]23CC[NH+]2C[C@@H]4O[C@@H]4[C@@]([C@@H](C)OC(C)=O)(C1)[C@H]23; InChIKey UHJSNZNSAVJLSA-TZQKRGQNSA-O; synonyms (20R)-20-acetoxy-3-(methoxycarbonyl)-5alpha,6alpha,7alpha,12beta,19alpha-2,3-didehydro-6,7-epoxyaspidospermidin-9-ium; ChEBI 144376; reaction: Acetyl-CoA + horhammericine <=> CoA + 19-O-acetylhorhammericine (rxn54982)
(-)-(R)-19-O-acetyltabersonine (cpd38527): formula C23H27N2O4, charge 1; SMILES COC(=O)C1=C2Nc3ccccc3[C@@]23CC[NH+]2CC=C[C@@]([C@@H](C)OC(C)=O)(C1)[C@H]23; InChIKey YBXUUELSZBVEKX-HZTRNQAASA-O; ChEBI 144377; reaction: Acetyl-CoA + (-)-(R)-19-hydroxytabersonine <=> CoA + (-)-(R)-19-O-acetyltabersonine (rxn54983)
(+)-echitovenine (cpd38529): formula C23H29N2O4, charge 1; SMILES COC(=O)C1=C2Nc3ccccc3[C@]23CC[NH+]2CCC[C@](C(C)OC(C)=O)(C1)[C@@H]23; InChIKey UELNVPGLHDEZFM-WWGYGDJHSA-O; ChEBI 144379; reaction: Acetyl-CoA + (+)-minovincinine <=> CoA + (+)-echitovenine (rxn54985)
(-)-echitovenine (cpd38530): formula C23H29N2O4, charge 1; SMILES COC(=O)C1=C2Nc3ccccc3[C@@]23CC[NH+]2CCC[C@@]([C@@H](C)OC(C)=O)(C1)[C@H]23; InChIKey UELNVPGLHDEZFM-HZTRNQAASA-O; ChEBI 144384; reaction: Acetyl-CoA + (-)-minovincinine <=> CoA + (-)-echitovenine (rxn54984)
myricetin 3-O-[(6-O-(E)-caffeoyl-beta-D-glucosyl)-(1->2)-alpha-L-rhamnoside] (cpd38531): formula C36H35O20, charge -1; SMILES C[C@@H]1O[C@@H](Oc2c(-c3cc(O)c(O)c(O)c3)oc3cc([O-])cc(O)c3c2=O)[C@H](O[C@@H]2O[C@H](COC(=O)/C=C/c3ccc(O)c(O)c3)[C@@H](O)[C@H](O)[C@H]2O)[C@H](O)[C@H]1O; InChIKey YHIHWLPOKDIYGF-ZLGVOOGTSA-M; synonyms 3-[(6-deoxy-2-O-{6-O-[(2E)-3-(3,4-dihydroxyphenyl)prop-2-enoyl]-beta-D-glucopyranosyl}-alpha-L-mannopyranosyl)oxy]-5-hydroxy-4-oxo-2-(3,4,5-trihydroxyphenyl)-4H-chromen-7-olate; mini-MbA; mini-montbretin A; ChEBI 144428; reaction: Caffeoyl-CoA + myricetin 3-O-[beta-D-glucosyl-(1->2)-alpha-L-rhamnoside] <=> CoA + myricetin 3-O-[(6-O-(E)-caffeoyl-beta-D-glucosyl)-(1->2)-alpha-L-rhamnoside] (rxn54997)
quercetin 3,7-bis-O-alpha-L-rhamnoside (cpd38533): formula C27H30O15, charge 0; SMILES C[C@@H]1O[C@@H](Oc2cc(O)c3c(=O)c(O[C@@H]4O[C@@H](C)[C@H](O)[C@@H](O)[C@H]4O)c(-c4ccc(O)c(O)c4)oc3c2)[C@H](O)[C@H](O)[C@H]1O; InChIKey GXLQUHPXGLZNGE-BJBZVNFPSA-N; ChEBI 144435; reaction: Quercitrin + UDP-L-rhamnose <=> UDP + quercetin 3,7-bis-O-alpha-L-rhamnoside (rxn55001)
quercetin 3-O-beta-D-glucoside-7-O-alpha-L-rhamnoside (cpd38534): formula C27H30O16, charge 0; SMILES C[C@@H]1O[C@@H](Oc2cc(O)c3c(=O)c(O[C@@H]4O[C@H](CO)[C@@H](O)[C@H](O)[C@H]4O)c(-c4ccc(O)c(O)c4)oc3c2)[C@H](O)[C@H](O)[C@H]1O; InChIKey OTUCXMIQUNROBJ-JFNZIVIESA-N; ChEBI 144436; reaction: UDP-L-rhamnose + glucosyl 3-quercetin <=> UDP + quercetin 3-O-beta-D-glucoside-7-O-alpha-L-rhamnoside (rxn55002)
myricetin 3-O-beta-D-glucosyl-(1->2)-beta-D-glucoside (cpd38535): formula C27H29O18, charge -1; SMILES O=c1c(O[C@@H]2O[C@H](CO)[C@@H](O)[C@H](O)[C@H]2O[C@@H]2O[C@H](CO)[C@@H](O)[C@H](O)[C@H]2O)c(-c2cc(O)c(O)c(O)c2)oc2cc([O-])cc(O)c12; InChIKey IIDMOSGKMRTITM-FPFFPGFSSA-M; synonyms 3-[(2-O-beta-D-glucopyranosyl-beta-D-glucopyranosyl)oxy]-5-hydroxy-4-oxo-2-(3,4,5-trihydroxyphenyl)-4H-chromen-7-olate; ChEBI 144439; reaction: UDP-glucose + myricetin 3-O-beta-D-glucoside <=> UDP + H+ + myricetin 3-O-beta-D-glucosyl-(1->2)-beta-D-glucoside (rxn54999)
quercetin 3-O-[(6-O-[(E)-caffeoyl]-beta-D-glucosyl)-(1->2)-beta-D-glucoside] (cpd38536): formula C36H35O20, charge -1; SMILES O=C(/C=C/c1ccc(O)c(O)c1)OC[C@H]1O[C@@H](O[C@H]2[C@H](Oc3c(-c4ccc(O)c(O)c4)oc4cc([O-])cc(O)c4c3=O)O[C@H](CO)[C@@H](O)[C@@H]2O)[C@H](O)[C@@H](O)[C@@H]1O; InChIKey ASKKBFPSRBVOKI-NRZHIGSDSA-M; synonyms 2-(3,4-dihydroxyphenyl)-3-[(2-O-{6-O-[(2E)-3-(3,4-dihydroxyphenyl)prop-2-enoyl]-beta-D-glucopyranosyl}-beta-D-glucopyranosyl)oxy]-4-oxo-4H-chromene-5,7-bis(olate); ChEBI 144440; reaction: Caffeoyl-CoA + QUOSP <=> CoA + quercetin 3-O-[(6-O-[(E)-caffeoyl]-beta-D-glucosyl)-(1->2)-beta-D-glucoside] (rxn55000)
myricetin 3-O-[(6-O-(E)-4-coumaroyl-beta-D-glucosyl)-(1->2)-alpha-L-rhamnoside] (cpd38537): formula C36H35O19, charge -1; SMILES C[C@@H]1O[C@@H](Oc2c(-c3cc(O)c(O)c(O)c3)oc3cc([O-])cc(O)c3c2=O)[C@H](O[C@@H]2O[C@H](COC(=O)/C=C/c3ccc(O)cc3)[C@@H](O)[C@H](O)[C@H]2O)[C@H](O)[C@H]1O; InChIKey OIUNOWVSORDZMQ-KFDFXPCISA-M; ChEBI 144445; reaction: 4-Coumaroyl-CoA + myricetin 3-O-[beta-D-glucosyl-(1->2)-alpha-L-rhamnoside] <=> CoA + myricetin 3-O-[(6-O-(E)-4-coumaroyl-beta-D-glucosyl)-(1->2)-alpha-L-rhamnoside] (rxn55003)
myricetin 3-O-[(6-O-[(E)-feruloyl]-beta-D-glucosyl)-(1->2)-alpha-L-rhamnoside] (cpd38538): formula C37H37O20, charge -1; SMILES COc1cc(/C=C/C(=O)OC[C@H]2O[C@@H](O[C@H]3[C@H](Oc4c(-c5cc(O)c(O)c(O)c5)oc5cc([O-])cc(O)c5c4=O)O[C@@H](C)[C@H](O)[C@H]3O)[C@H](O)[C@@H](O)[C@@H]2O)ccc1O; InChIKey FDLCWZWBKKRDLM-SIZJWXLGSA-M; ChEBI 144446; reaction: Feruloyl-CoA + myricetin 3-O-[beta-D-glucosyl-(1->2)-alpha-L-rhamnoside] <=> CoA + myricetin 3-O-[(6-O-[(E)-feruloyl]-beta-D-glucosyl)-(1->2)-alpha-L-rhamnoside] (rxn55004)
myricetin 3-O-[(6-O-acetyl-beta-D-glucosyl)-(1->2)-alpha-L-rhamnoside] (cpd38539): formula C29H31O18, charge -1; SMILES CC(=O)OC[C@H]1O[C@@H](O[C@H]2[C@H](Oc3c(-c4cc(O)c(O)c(O)c4)oc4cc([O-])cc(O)c4c3=O)O[C@@H](C)[C@H](O)[C@H]2O)[C@H](O)[C@@H](O)[C@@H]1O; InChIKey FTRKDRKEWHDGFS-GXMGNJQQSA-M; synonyms 3-{[2-O-(6-O-acetyl-beta-D-glucopyranosyl)-6-deoxy-alpha-L-mannopyranosyl]oxy}-5-hydroxy-4-oxo-2-(3,4,5-trihydroxyphenyl)-4H-chromen-7-olate; myricetin 3-O-[(6-O-acetyl-beta-D-glucosyl)-(1->2)-6-deoxy-alpha-L-mannopyranoside](1-); ChEBI 144447; reaction: Acetyl-CoA + myricetin 3-O-[beta-D-glucosyl-(1->2)-alpha-L-rhamnoside] <=> CoA + myricetin 3-O-[(6-O-acetyl-beta-D-glucosyl)-(1->2)-alpha-L-rhamnoside] (rxn55005)
8-nitro-cGMP (cpd38540): formula C10H10N6O9P, charge -1; SMILES Nc1nc2c(nc([N+](=O)[O-])n2[C@@H]2O[C@@H]3COP(=O)([O-])O[C@H]3[C@H]2O)c(=O)[nH]1; InChIKey XRKODJJSPSPDGM-UMMCILCDSA-M; ChEBI 144462; reaction: 8-nitro-cGMP + L-cysteinyl-[protein] <=> H+ + Nitrite + S-(guanosine 3',5'-cyclic phosphate)-L-cysteinyl-[protein] (rxn55007)
S-(guanosine 3',5'-cyclic phosphate)-L-cysteine residue (cpd38541): formula C13H15N6O8PR2S, charge 0; SMILES *[NH2+][C@@H](CSc1nc2c(=O)[nH]c(N)nc2n1[C@@H]1O[C@@H]2COP(=O)([O-])O[C@H]2[C@H]1O)C(*)=O; ChEBI 144463
N(5)-[4-(S-L-cysteinyl residue)-5-methyl-1H-imidazol-2-yl]-L-ornithine residue (cpd38542): formula C12H20N5O2R4S, charge 3; SMILES *[NH2+][C@@H](CCCNc1[nH]c(SC[C@H]([NH2+]*)C(*)=O)c(C)[nH+]1)C(*)=O; ChEBI 144464
1,2-di-(9Z-octadecenoyl)-sn-glycero-3-phospho-(1D-myo-inositol-3-phosphate) (cpd38543): formula C45H81O16P2, charge -3; SMILES CCCCCCCC/C=C\CCCCCCCC(=O)OC[C@H](COP(=O)([O-])O[C@@H]1[C@H](O)[C@H](OP(=O)([O-])[O-])[C@@H](O)[C@H](O)[C@H]1O)OC(=O)CCCCCCC/C=C\CCCCCCCC; InChIKey ISKUBHYPLQMTBH-PZWVBASKSA-K; ChEBI 144472; reaction: Inositol 3-phosphate + 1,2-di-(9Z-octadecenoyl)-sn-glycero-3-cytidine-5'-diphosphate <=> CMP + H+ + 1,2-di-(9Z-octadecenoyl)-sn-glycero-3-phospho-(1D-myo-inositol-3-phosphate) (rxn55008)
cis-cis-nepetalactone (cpd38545): formula C10H14O2, charge 0; SMILES CC1=COC(=O)[C@H]2[C@@H](C)CC[C@@H]12; InChIKey ZDKZHVNKFOXMND-XVYDVKMFSA-N; synonyms (+)-(4aR,7S,7aS)-nepetalactone; (+)-cis,cis-nepetalactone; (4aR,7S,7aS)-4,7-dimethyl-5,6,7,7a-tetrahydrocyclopenta[c]pyran-1(4aH)-one; (4aR,7S,7aS)-nepetalactone; 4abeta,7alpha,7abeta-nepetalactone; cis,cis-nepetalactone; MetaCyc CPD-22360; ChEBI 144482; reaction: NAD + cis-cis-nepetalactol <=> NADH + H+ + cis-cis-nepetalactone (rxn55052)
(2R)-2-amino-2-carboxylatoethyl-disulfanyl-oxopropanoate (cpd38546): formula C6H8NO5S2, charge -1; SMILES [NH3+][C@@H](CSSCC(=O)C(=O)[O-])C(=O)[O-]; InChIKey BEZUIRBPGNVXFZ-VKHMYHEASA-M; ChEBI 144484; reaction: H2O + O2 + L-Cystine => NH3 + H2O2 + (2R)-2-amino-2-carboxylatoethyl-disulfanyl-oxopropanoate (rxn55019)
alpha-D-mannosyl-4''-O-queuosine 5'-phosphate residue (cpd38550): formula C23H32N5O14PR2, charge 0; SMILES *O[C@H]1[C@@H](O)[C@H](n2cc(C[NH2+][C@H]3C=C[C@H](O[C@H]4O[C@H](CO)[C@@H](O)[C@H](O)[C@@H]4O)[C@@H]3O)c3c(=O)[nH]c(N)nc32)O[C@@H]1COP(*)(=O)[O-]; synonyms alpha-D-allyl-mannosyl-O-queuosine 5'-phosphate zwitterion residue; ChEBI 144550
(S)-4,5-dihydroxy-2-oxopentanal (cpd38551): formula C5H8O4, charge 0; SMILES O=CC(=O)C[C@H](O)CO; InChIKey QFNWRVAZZYFNCF-YFKPBYRVSA-N; synonyms (4S)-4,5-dihydroxy-2-oxopentanal; 3-deoxy-D-glycero-pentos-2-ulose; ChEBI 144585; reaction: H2O + N(6)-(3-O-phospho-D-ribulosyl)-L-lysyl-[protein] <=> Phosphate + (S)-4,5-dihydroxy-2-oxopentanal + L-lysyl-[protein] (rxn49192)
4-hydroxy-2-oxobutanal (cpd38552): formula C4H6O3, charge 0; SMILES O=CC(=O)CCO; InChIKey CUSSNCHZLYDUPJ-UHFFFAOYSA-N; synonyms 3-deoxythreosone; 4-hydroxy-1,2-butanedione; 4-hydroxy-2-ketobutyraldehyde; 4-hydroxy-2-oxobutyraldehyde; ChEBI 144586; reaction: H2O + N(6)-(3-O-phospho-D-erythrulosyl)-L-lysyl-[protein] <=> Phosphate + 4-hydroxy-2-oxobutanal + L-lysyl-[protein] (rxn49395)
N(6)-(6-O-phospho-D-fructosyl)-L-lysine residue (cpd38553): formula C12H23N2O9PR2, charge 0; SMILES *[NH2+][C@@H](CCCC[NH2+]CC(=O)[C@@H](O)[C@H](O)[C@H](O)COP(=O)([O-])[O-])C(*)=O; ChEBI 144588
N(6)-(5-O-phospho-D-ribulosyl)-L-lysine residue (cpd38554): formula C11H21N2O8PR2, charge 0; SMILES *[NH2+][C@@H](CCCC[NH2+]CC(=O)[C@H](O)[C@H](O)COP(=O)([O-])[O-])C(*)=O; ChEBI 144589
N(6)-(D-ribulosyl)-L-lysine (cpd38555): formula C11H23N2O6, charge 1; SMILES [NH3+][C@@H](CCCC[NH2+]CC(=O)[C@H](O)[C@H](O)CO)C(=O)[O-]; InChIKey SMNBVUPHZDTVSW-SFGNSQDASA-O; ChEBI 144590; reaction: ATP + N(6)-(D-ribulosyl)-L-lysine <=> ADP + H+ + N(6)-(3-O-phospho-D-ribulosyl)-L-lysine (rxn55046)
N(6)-(3-O-phospho-D-ribulosyl)-L-lysine (cpd38556): formula C11H22N2O9P, charge -1; SMILES [NH3+][C@@H](CCCC[NH2+]CC(=O)[C@H](OP(=O)([O-])[O-])[C@H](O)CO)C(=O)[O-]; InChIKey YTGLSMMTLBLOES-SFGNSQDASA-M; ChEBI 144611; reaction: ATP + N(6)-(D-ribulosyl)-L-lysine <=> ADP + H+ + N(6)-(3-O-phospho-D-ribulosyl)-L-lysine (rxn55046)
N-(D-ribulosyl)-cadaverine (cpd38557): formula C10H24N2O4, charge 2; SMILES [NH3+]CCCCC[NH2+]CC(=O)[C@H](O)[C@H](O)CO; InChIKey BZKXSLSRJJQPEX-ZJUUUORDSA-P; ChEBI 144612; reaction: ATP + N-(D-ribulosyl)-cadaverine <=> ADP + H+ + N-(3-O-phospho-D-ribulosyl)-cadaverine (rxn55047)
N-(3-O-phospho-D-ribulosyl)-cadaverine (cpd38558): formula C10H23N2O7P, charge 0; SMILES [NH3+]CCCCC[NH2+]CC(=O)[C@H](OP(=O)([O-])[O-])[C@H](O)CO; InChIKey KIZNUUOCZFPQOU-ZJUUUORDSA-N; ChEBI 144614; reaction: ATP + N-(D-ribulosyl)-cadaverine <=> ADP + H+ + N-(3-O-phospho-D-ribulosyl)-cadaverine (rxn55047)
N(6)-(D-erythrulosyl)-L-lysine (cpd38559): formula C10H21N2O5, charge 1; SMILES [NH3+][C@@H](CCCC[NH2+]CC(=O)[C@H](O)CO)C(=O)[O-]; InChIKey BQEYSITZFSTDJF-IONNQARKSA-O; ChEBI 144617; reaction: ATP + N(6)-(D-erythrulosyl)-L-lysine <=> ADP + H+ + N(6)-(3-O-phospho-D-erythrulosyl)-L-lysine (rxn55048)
N(6)-(3-O-phospho-D-erythrulosyl)-L-lysine (cpd38560): formula C10H20N2O8P, charge -1; SMILES [NH3+][C@@H](CCCC[NH2+]CC(=O)[C@@H](CO)OP(=O)([O-])[O-])C(=O)[O-]; InChIKey GTVSYSAUQGSLRO-IONNQARKSA-M; ChEBI 144618; reaction: ATP + N(6)-(D-erythrulosyl)-L-lysine <=> ADP + H+ + N(6)-(3-O-phospho-D-erythrulosyl)-L-lysine (rxn55048)
N-(D-erythrulosyl)-cadaverine (cpd38561): formula C9H22N2O3, charge 2; SMILES [NH3+]CCCCC[NH2+]CC(=O)[C@H](O)CO; InChIKey KPELHIULMZRUEN-SECBINFHSA-P; ChEBI 144619; reaction: ATP + N-(D-erythrulosyl)-cadaverine <=> ADP + H+ + N-(3-O-phospho-D-erythrulosyl)-cadaverine (rxn55049)
N-(3-O-phospho-D-erythrulosyl)-cadaverine (cpd38562): formula C9H21N2O6P, charge 0; SMILES [NH3+]CCCCC[NH2+]CC(=O)[C@@H](CO)OP(=O)([O-])[O-]; InChIKey BVHCVVNNNQYJRV-SECBINFHSA-N; ChEBI 144620; reaction: ATP + N-(D-erythrulosyl)-cadaverine <=> ADP + H+ + N-(3-O-phospho-D-erythrulosyl)-cadaverine (rxn55049)
N(6)-(4-O-phospho-D-erythrulosyl)-L-lysine residue (cpd38563): formula C10H19N2O7PR2, charge 0; SMILES *[NH2+][C@@H](CCCC[NH2+]CC(=O)[C@H](O)COP(=O)([O-])[O-])C(*)=O; ChEBI 144623